MNXR181736: aldehyde dehydrogenase [NAD(P)+]

Reaction: NADH (MNXM10) + (11Z)-eicosenoate (MNXM1107952) = levopimaradienal (MNXM734867) + NAD(+) (MNXM8) + H2O (WATER)
Not balanced or not checked.
EC numbers: 1.2.1.5 (aldehyde dehydrogenase [NAD(P)(+)])

The same reaction in each source database:
- ModelSEED rxn36419 (aldehyde dehydrogenase [NAD(P)+]; ALDEHYDE-DEHYDROGENASE-NADORNOP+-RXN.c.metaexp.CPD-12189_CPD-8707_NAD_NADH; ALDH; aldehyde:NAD(P)+ oxidoreductase): H2O + NAD + 6 H+ + levopimaradienal = NADH + Icosenoic acid
